Organism: Homo sapiens
Category: Metabolite Pathway / Drug Action

Description:
Propiomazine is an H1-antihistamine. H1-antihistamines interfere with the agonist action of histamine at the H1 receptor and are administered to attenuate inflammatory process in order to treat conditions such as allergic rhinitis, allergic conjunctivitis, and urticaria. H1-antihistamines act on H1 receptors in T-cells to inhibit the immune response, in blood vessels to constrict dilated blood vessels, and in smooth muscles of lungs and intestines to relax those muscles. H1-antihistamines interfere with the agonist action of histamine at the H1 receptor and are administered to attenuate inflammatory process in order to treat conditions such as allergic rhinitis, allergic conjunctivitis, and urticaria. H1-antihistamines act on H1 receptors in T-cells to inhibit the immune response, in blood vessels to constrict dilated blood vessels, and in smooth muscles of lungs and intestines to relax those muscles. Allergies causes blood vessel dilation which causes swelling (edema) and fluid leakage. Propiomazine also inhibits the H1 histamine receptor on bronchiole smooth muscle myocytes. This normally activates the Gq signalling cascade which activates phospholipase C which catalyzes the production of Inositol 1,4,5-trisphosphate (IP3) and Diacylglycerol (DAG). Because of the inhibition, IP3 doesn't activate the release of calcium from the sarcoplasmic reticulum, and DAG doesn't activate the release of calcium into the cytosol of the endothelial cell. This causes a low concentration of calcium in the cytosol, and it, therefore, cannot bind to calmodulin.Calcium bound calmodulin is required for the activation of myosin light chain kinase. This prevents the phosphorylation of myosin light chain 3, causing an accumulation of myosin light chain 3. This causes muscle relaxation, opening up the bronchioles in the lungs, making breathing easier.

Proteins:
Protein kinase C alpha type (PRKCA, P17252); Myosin light chain kinase, smooth muscle (MYLK, Q15746); Histamine H1 receptor (HRH1, P35367); Voltage-dependent P/Q-type calcium channel subunit alpha-1A (CACNA1A, O00555); Voltage-dependent L-type calcium channel subunit beta-1 (CACNB1, Q02641); Voltage-dependent calcium channel subunit alpha-2/delta-2 (CACNA2D2, Q9NY47); Inositol 1,4,5-trisphosphate receptor type 1 (ITPR1, Q14643); Myosin light chain 3 (MYL3, P08590); Calmodulin-1 (CALM1, P0DP23); Phospholipase; Calmodulin; Kinase

Genes in the diagram:
GNAQ, PLCB1, PPP1CB

Compounds and other labels in the diagram:
Calcium; diacylglycerol; Histamine; Inhibition; Inositol 1,4,5-trisphosphate; Magnesium; Manganese; Phosphatidylinositol 4,5-bisphosphate; Propiomazine; Protein

References:
PMID 29126136, PMID 17139284, PMID 17016423, PMID 6387510, PMID 6385987, PMID 7925473, PMID 12508121, PMID 3417683, PMID 3357795, PMID 2789520, PMID 11118617, PMID 10760467, PMID 9628581, PMID 10198165, PMID 8575746

Pathway: Propiomazine H1 Antihistamine Smooth Muscle Relaxation Action Pathway (SMP0174935, PW176621)